Pathway: coenzyme A biosynthesis
Organism: Alkaliphilus metalliredigens (strain QYMF)

Class: Cofactor biosynthesis

Sub-pathway: CoA from (R)-pantothenate
Step 1 of 5: Type III pantothenate kinase, gene coaX (Amet_4528), UniProt A6TWN2, EC 2.7.1.33
  (R)-pantothenate + ATP = (R)-4'-phosphopantothenate + ADP + H(+) [RHEA:16373]
  Cofactors: NH4(+), K(+)
  Location: Cytoplasm
  Function: Catalyzes the phosphorylation of pantothenate (Pan), the first step in CoA biosynthesis.
  Evidence for the pathway: by sequence model
Step 4 of 5: Phosphopantetheine adenylyltransferase, gene coaD (Amet_2767), UniProt A6TRV0, EC 2.7.7.3
  (R)-4'-phosphopantetheine + ATP + H(+) = 3'-dephospho-CoA + diphosphate [RHEA:19801]
  Cofactors: Mg(2+)
  Location: Cytoplasm
  Evidence for the pathway: by sequence model
